Source: MetaCyc pathway diagram

Processes:
1. gibberellin A20 + O2 + A(H2) => 2 H2O + A + gibberellin A5
   catalysed by: gibberellin 2β,3β-hydroxylase; gibberellin 3-oxidase (multifunctional)
2. O2 + gibberellin A5 + 2-oxoglutarate => succinate + gibberellin A6 + CO2
   catalysed by: gibberellin 3-oxidase (multifunctional)
3. gibberellin A5 + 2-oxoglutarate + O2 => gibberellin A3 + succinate + CO2
   catalysed by: gibberellin 3-oxidase (multifunctional); gibberellin 2β,3β-hydroxylase

Pathway name: gibberellin biosynthesis V

Identifier: PWY-7232
